Conventional model of hematopoiesis
Strategies to generate functionally normal neutrophils to reduce infection and infection-related mortality in cancer chemotherapy. Hisham Abdel-Azim, et al. Pharmacol Ther. ;204:107403-107403. PMC6881549, F1

The granulopoietic pathway is marked in green.
